3-methyl-1,2-didehydro-2,3-dihydrobotryococcene (cpd40265) in ModelSEED biochemistry

formula C31H52, charge 0; SMILES C=CC(C)(/C=C/[C@H](C)CC/C=C(\C)CCC=C(C)C)CC/C=C(\C)CCC(C)C(=C)C; InChIKey UJRFKENHJISTAF-KHZPPISQSA-N

Synonyms: (6E,10S,11E,13R,16E)-10-ethenyl-2,3,6,10,13,17,21-heptamethyldocosa-1,6,11,16,20-pentaene; (6E,10S,11E,13R,16E)-2,3,6,10,13,17,21-heptamethyl-10-vinyldocosa-1,6,11,16,20-pentaene

ChEBI 70863

Formed in:
- S-Adenosyl-L-methionine + C30 botryococcene <=> S-Adenosyl-homocysteine + H+ + 3-methyl-1,2-didehydro-2,3-dihydrobotryococcene (rxn50295)
Consumed in:
- S-Adenosyl-L-methionine + 3-methyl-1,2-didehydro-2,3-dihydrobotryococcene <=> S-Adenosyl-homocysteine + H+ + 3,20-dimethyl-1,2,21,22-tetradehydro-2,3,20,21-tetrahydrobotryococcene (rxn50298)